TNKS2 (Homo sapiens): relations recorded in HumanCyc
The pairs below are inferred automatically from reactions and complexes. Any citations are for those, not for the pair itself.

TNKS2 catalyses a step that precedes the step catalysed by NAMPT [PMID 8289818, 16783377, 16884355, 19759537, 21478859, 21799911 and 3 more]; NNMT [PMID 8182091, 8575745, 16884355, 17641676, 19759537, 21478859 and 5 more].
TNKS2 controls production of nicotinamide [PMID 25547115].